Ppt1 (MGI:MGI:1298204)
GO-CAM causal activity model. Organism: Mus musculus.

Annotated activities:
- Ppt1 has A2-type glycerophospholipase activity; occurs in brain [mutant phenotype: PMID 17341491]
- Ppt1 acts causally upstream of or within receptor-mediated endocytosis [sequence orthology: GO_REF:0000008]
- Ppt1 acts causally upstream of or within grooming behavior [mutant phenotype: PMID 11717424]
- Ppt1 acts causally upstream of or within macromolecule catabolic process [mutant phenotype: PMID 15647513]
- Ppt1 acts causally upstream of or within associative learning [mutant phenotype: PMID 15885820]
- Ppt1 acts causally upstream of or within pinocytosis [sequence orthology: GO_REF:0000008]
- Ppt1 acts causally upstream of or within lysosome organization (occurs in cerebral cortex; occurs in CNS neuron (sensu Vertebrata)) [mutant phenotype: PMID 16542649]
- Ppt1 acts causally upstream of or within neurotransmitter secretion (occurs in cerebral cortex; occurs in CNS neuron (sensu Vertebrata)) [mutant phenotype: PMID 16242638]
- Ppt1 acts causally upstream of or within visual perception [mutant phenotype: PMID 15649713]
- Ppt1 acts causally upstream of or within protein catabolic process (occurs in brain; input Gap43) [mutant phenotype: PMID 16368712]
- Ppt1 acts causally upstream of or within lysosome organization (occurs in brain) [mutant phenotype: PMID 16368712]
- Ppt1 acts causally upstream of or within adult locomotory behavior [mutant phenotype: PMID 11717424, PMID 15649713]
- Ppt1 has palmitoyl-(protein) hydrolase activity [mutant phenotype: PMID 11717424, PMID 16242638]
- Ppt1 has palmitoyl-(protein) hydrolase activity; occurs in CNS neuron (sensu Vertebrata); occurs in hippocampus [direct assay: PMID 12483688]
- Ppt1 has palmitoyl-(protein) hydrolase activity; occurs in CNS neuron (sensu Vertebrata); occurs in cerebral cortex [direct assay: PMID 12483688]
- Ppt1 has palmitoyl-(protein) hydrolase activity; occurs in neural retina; occurs in neuron [direct assay: PMID 12483688]
- Ppt1 has phospholipase A2 inhibitor activity [mutant phenotype: PMID 17341491]
Other statements:
- Ppt1 (located in axon (part of CNS neuron (sensu Vertebrata); part of cerebral cortex)) [direct assay: PMID 12483688]
- Ppt1 (located in axon (part of hippocampus; part of CNS neuron (sensu Vertebrata))) [direct assay: PMID 12483688]
- Ppt1 (located in dendrite (part of pyramidal neuron; part of hippocampus)) [direct assay: PMID 10611498]
- Ppt1 (located in extracellular region) [direct assay: PMID 9685319]
- Ppt1 (located in lysosome (part of cerebral cortex; part of CNS neuron (sensu Vertebrata))) [mutant phenotype: PMID 16242638]
- Ppt1 (located in lysosome) [direct assay: PMID 9685319]
- Ppt1 (located in neuronal cell body (part of pyramidal neuron; part of hippocampus)) [direct assay: PMID 10611498]